Sphingolipid metabolism disorders on endothelial cells
Effects of sphingolipid metabolism disorders on endothelial cells. Yali Lai, et al. Lipids Health Dis. 2022;21:101. PMC9563846, F2

Signaling pathway of the protective or damaging effect of S1P on endothelial cells
